Data on one enzyme class from the literature (BRENDA) (part 3 of 6)
Natural substrates and products in Legionella pneumophila: ATP + H2O -> ADP + phosphate [Prevost 2018]; ATP + H2O + cellular protein[side 1] -> ADP + phosphate + cellular protein[side 2] [Prevost 2018]
Substrates and products in Legionella pneumophila: phosphate detection by malachite green assay [Prevost 2018]
Metals and ions in Legionella pneumophila: Mg2+ (required) [Prevost 2018]; Mg2+ (2 mM used in assay conditions) [Prevost 2018]
KM in Legionella pneumophila: 0.99 mM for ATP (pH 8.0, 22°C, recombinant enzyme) [Prevost 2018]; 0.99 mM for ATP (subunit DotBL, at 25°C, pH not specified in the publication) [Prevost 2018]
kcat in Legionella pneumophila: 674 s-1 for ATP (pH 8.0, 22°C, recombinant enzyme) [Prevost 2018]; 674 s-1 for ATP (subunit DotBL, at 25°C, pH not specified in the publication) [Prevost 2018]
kcat/KM in Legionella pneumophila: 680.8 mM-1 s-1 for ATP (pH 8.0, 22°C, recombinant enzyme) [Prevost 2018]
Function in Legionella pneumophila: evolution (ATPase DotB belongs to the VirB11 family of proteins, but sequence analysis reveals that DotB might be more related to PilT/EpsE family proteins than VirB11 family proteins. The subunits DotBL from Legionella pneumophila and DotBY from Yersinia pseudotuberculosis display a very similar topology. The N-terminal domain of DotBL adopts a PAS-like fold, similar to PilT, EpsE, and HP0525) [Prevost 2018]; enzyme structure determination, analysis, and comparison, overview [Prevost 2018]; physiological function (Legionella pneumophila utilizes a type IVb secretion (T4bS) system termed dot/icm to secrete protein effectors to the host cytoplasm. The dot/icm system is powered at least in part by a functionally critical AAA1 ATPase, a protein called DotB) [Prevost 2018]
Variants in Legionella pneumophila: gene disruption mutant, shows reduced secretion of pilD-dependent enzymatic activities, mutants are greatly impaired for growth within Hartmannella vermiformis. Upon infection of U937 macrophages, mutant strains exhibit a 10fold reduction in intracellular multiplication and a diminished cytopathic effect [Rossier 2001]; C110R (naturally occurring mutation, a class I mutant, has hexamerization defects, and is located at the NTDn/CTDn11 interface) [Prevost 2018]; D35N (naturally occurring mutation, a class IV mutant, has hexamerization defects, and is located at the NTDn/CTDn11 interface) [Prevost 2018]; G234D (naturally occurring mutation, a class IV mutant) [Prevost 2018]; H253R (naturally occurring mutation, a class IV mutant) [Prevost 2018]; K162N/Q (naturally occurring mutation, a class I mutant) [Prevost 2018]; K162Q (inactive) [Prevost 2018]; K182E (naturally occurring mutation, a class I mutant, has hexamerization defects, and is located at the NTDn/CTDn11 interface) [Prevost 2018]; L111P (naturally occurring mutation, a class I mutant, has hexamerization defects, and is located at the NTDn/CTDn11 interface) [Prevost 2018]; N180I (naturally occurring mutation, a class IV mutant, has hexamerization defects, and is located at the NTDn/CTDn11 interface) [Prevost 2018]; R104E (inactive) [Prevost 2018]; R104E (naturally occurring mutation, a class IV mutant, located at the NTDn/CTDn11 interface) [Prevost 2018]; R123E (inactive) [Prevost 2018]; R123E (naturally occurring mutation, a class IV mutant, located at the NTDn/CTDn11 interface) [Prevost 2018]; R270C (naturally occurring mutation, the mutant is partially functional and can harbor a loss of function due a conformation-switch defect, since Arg270 is part of the critical lower CTDn/CTDn11 interface) [Prevost 2018]; S163L (naturally occurring mutation, a class I mutant) [Prevost 2018]
Subunits in Legionella pneumophila: hexamer (6 * 44000, SDS-PAGE, DotBL forms an asymmetric hexamer, subunit interaction analysis, three intersubunit interfaces, protein-protein interfaces between subunits, detailed overview) [Prevost 2018]; homohexamer (6 * 44000, SDS-PAGE) [Prevost 2018]; the DotBL subunit is composed of an about 150 amino acids long N-terminal domain (NTD), comprising 6 beta-strands and 3 alpha-helices, and an about 250 amino acids C-terminal domain (CTD) consisting of 7 beta-strands and 10 alpha-helices. The two domains are connected by a 10 amino acids proline-rich linker [Prevost 2018]
Molecular weight in Legionella pneumophila: 256700 Da (SEC-MALS) [Prevost 2018]
pH optimum in Legionella pneumophila: 8 (about, assay at) [Prevost 2018]
Temperature optimum in Legionella pneumophila: 22 °C (assay at room temperature) [Prevost 2018]
Crystal structure in Legionella pneumophila: purified recombinant Strep-tagged enzyme, sitting drop vapor diffusion technique, by mixing 200 nl of 5 mg/ml protein in 50 mM Tris, 0.2 M NaCl, 5% glycerol, 1 mM MgCl2, and 1 mM AMP-PNP with reservoir solution containing 1.2 M of Na/K phosphate, pH 7.2, equilibration against the reservoir solution, overnight at 16°C, X-ray diffraction structure determination and analysis at 3.19 A resolution, molecular replacement and modelling using the structure of DotBY from Yersinia pseudotuberculosis as search model [Prevost 2018]; sitting drop vapor diffusion method, using 1.2 M Na/K phosphate buffer pH 7.2 for subunit DotBL or 0.1M Na/cacodylate buffer pH5.5 and 12% (w/v) PEG 8000 for subunit DotBY [Prevost 2018]
Cloning in Legionella pneumophila: expressed in Escherichia coli C43 cells [Prevost 2018]; gene dotB, recombinant expression of Strep-tagged enzyme in Escherichia coli strain C43 [Prevost 2018]
Purification in Legionella pneumophila: recombinant Strep-tagged enzyme from Escherichia coli strain C43 by solubilization with C3-Emulsiflex, affinity chromatography, ultrafiltration, and gel filtration [Prevost 2018]; StrepTrap column chromatography and Superdex 200 gel filtration [Prevost 2018]
Application in Legionella pneumophila: medicine (pilD-dependent mechanism for promoting Legionella pneumophila intracellular infection of human cells) [Rossier 2001]
Natural substrates and products in Pseudomonas syringae: ATP + H2O -> ADP + phosphate (secretion of the avirulence proteins HrmA and AvrPto from Pseudomonas syringae pathovars) [Van Dijk 1999]; ATP + H2O -> ADP + phosphate [Galan 1999]; ATP + H2O -> ADP + phosphate (the Hrp type III protein secretion system catalyzes the Hrp pilus assembly) [Wei 2000]; ATP + H2O -> ADP + phosphate (secreted proteins, their biochemical activity and interaction with host or other proteins, overview) [Hueck 1998]; HopB1/in + ATP + H2O -> HopB1/out + ADP + phosphate (intrinsic protein substrate, type II effector of pathogen) [Petnicki-Ocwieja 2005]; HrpK/in + ATP + H2O -> HrpK/out + ADP + phosphate (intrinsic protein substrate, C-terminal half of protein is required for translocation) [Petnicki-Ocwieja 2005]; HrpJ/in + ATP + H2O -> HrpJ/out + ADP + phosphate (intrinsic protein substrate, its secretion is required for pathogenicity and translocation of effectors into plant cells) [Fu 2006]; HopPtoN/in + ATP + H2O -> HopPtoN/out + ADP + phosphate (Hrp outer protein effector of pathogen, that is translocated into host cells in enzyme-dependent secretion) [Lopez-Solanilla 2004]; ATP + H2O -> ADP + phosphate (FliH regulates the activity of the FliI ATPase and binds to FliI suppressing its oligomerization and ATPase activity. At the level of the export ATPase complex, two activities have been reported for FliJ, i.e. a T3SS chaperone escort activity and a stimulation of the FliI ATPase activity) [Gazi 2008]
Substrates and products in Pseudomonas syringae: ATP + H2O -> ADP + phosphate (type III secretion system delivers bacterial effector proteins into host cells that then modulates host cellular functions) [Galan 1999]; ATP + H2O -> ADP + phosphate (plays a key role in secretion of the virulence proteins HrpW and AvrPto) [Wei 2000]; ATP + H2O -> ADP + phosphate [Pozidis 2003, Gazi 2008]; ATP + H2O + cellular protein[side 1] -> ADP + phosphate + cellular protein[side 2] [Pozidis 2003]
Metals and ions in Pseudomonas syringae: Mg2+ (5 mM, required, best activating kation) [Pozidis 2003]; Mn2+ (5 mM, can partly replace Mg2+) [Pozidis 2003]
Activators (+) in Pseudomonas syringae: FliH (the stimulation of the FliI ATPase activity by FliJ occurs either via a transient FliJ-FliI interaction or via interactions of FliJ with other flagellar components, e.g. the FliH protein, the flagellar counterpart of HrpE, with a predicted coiled-coil structure. FliH is a known regulator of FliI activity that binds to FliI and suppresses its oligomerization and ATPase activity) [Gazi 2008]
KM in Pseudomonas syringae: 0.114 mM for ATP (pH 8.0, 30°C, monomeric form) [Pozidis 2003]; 1.3 mM for ATP (pH 8.0, 30°C, dodecameric form) [Pozidis 2003]
kcat in Pseudomonas syringae: 0.052 s-1 for ATP (pH 8.0, 30°C, monomeric form) [Pozidis 2003]; 447 s-1 for ATP (pH 8.0, 30°C, dodecameric form) [Pozidis 2003]
Localisation in Pseudomonas syringae: membrane (peripheral membrane protein, associates with inner membrane) [Pozidis 2003]; membrane (inner membrane) [Muller 2006]
Subunits in Pseudomonas syringae: dodecamer (12 * 48000, SDS-PAGE, predominant form at membrane, activity increases 700fold over monomeric form) [Pozidis 2003]; hexamer (6 * 48000, SDS-PAGE) [Pozidis 2003]; monomer (1 * 48000, SDS-PAGE) [Pozidis 2003]; dodecamer (cryo-electron microscopy) [Muller 2006]
Molecular weight in Pseudomonas syringae: length of proteins in amino acids [Hueck 1998]; 48000 Da (sedimentation analysis) [Pozidis 2003]; 300000 Da (sedimentation analysis) [Pozidis 2003]; 575000 Da (sedimentation analysis, predominant form) [Pozidis 2003]; 3500000 Da (sedimentation analysis) [Pozidis 2003]
pH optimum in Pseudomonas syringae: secretion of the avirulence proteins HrmA and AvrPto from Pseudomonas syringae pathovars is highest at pH 6.0 of the culture medium [Van Dijk 1999]; 8 [Pozidis 2003]
Temperature optimum in Pseudomonas syringae: secretion of the avirulence proteins HrmA and AvrPto from Pseudomonas syringae pathovars is highest at growth temperature 18-22°C [Van Dijk 1999]; 28 °C [Pozidis 2003]
Crystal structure in Pseudomonas syringae: cryo-electron microscopy, enzyme dodecamer comprises two hexameric rings that are stacked face-to-face by the association of their C-terminal regions [Muller 2006]
Cloning in Pseudomonas syringae: recombinant decahistidinyl derivative [Pozidis 2003]
Purification in Pseudomonas syringae: recombinant decahistidinyl derivative [Pozidis 2003]
Natural substrates and products in Yersinia enterocolitica: ATP + H2O -> ADP + phosphate [Riordan 2008a, Chatterjee 2013]
Substrates and products in Yersinia enterocolitica: YopR/in + ATP + H2O -> YopR/out + ADP + phosphate (eleven N-terminal amino acids of YopR sectretion substrate function as secretion signal required for binding to enzyme) [Sorg 2006]
Metals and ions in Yersinia enterocolitica: Ca2+ (stimulation of sectretion) [Blaylock 2006]; Mg2+ (required) [Chatterjee 2013]
Inhibitors (-) in Yersinia enterocolitica: YscN (intrinsic regulatory protein, noncompetitive inhibition by allosteric binding) [Blaylock 2006]; fusion of YopR secretion substrate to dihydrofolate reductase results in binding to enzyme and blocking of the type III secretion pathway [Sorg 2006]; hypothetical protein YE3555 termed YsaL (identification and evaluation of a negative regulator of YsaN, a hypothetical protein YE3555, termed YsaL. Purified YsaL is dimeric in solution and strongly associates with YsaN to form a stable heterotrimeric YsaL-YsaN complex with a stoichiometry of 2:1. The N terminal 6-20 residues of YsaN are invariably required for stable YsaL-YsaN complex formation. YsaL inhibits the ATPase activity of YsaN with a maximum inhibition at the molar ratio 2:1 (YsaL: YsaN). Protein YE3555 has a close evolutionary relationship with the T3S ATPase regulators. Identification of critical residues of YsaN for stable YsaL-YsaN complex formation, overview) [Chatterjee 2013]; NaCl (about 78% reduced activity at 500 mM NaCl) [Chatterjee 2013]
KM in Yersinia enterocolitica: enzyme shows positive cooperativity and non-Michaelis-Menten kinetics [Blaylock 2006]
Function in Yersinia enterocolitica: physiological function (the enzyme YsaN is negatively regulated by YsaL, overview) [Chatterjee 2013]
Variants in Yersinia enterocolitica: K175E (mutation in one of hte ยWalkerย boxes, enzymatically inactive) [Blaylock 2006]; fusion of YscP with glutathione S-transferase leads to blockage of type III secretion and formation of type III secretion needles requiring the YscP secretion signal sequence, mutational analysis of sequences required for the blockage, overview [Riordan 2008a]; generation of several truncation mutants of YsaN for identification of critical residues of YsaN for stable YsaL-YsaN complex formation, overview. Crosslinking of purified His-tagged enzyme YsaN and His-tagged regulator YsaL, pH 8.0, 25°C, using 0.5 mM ethylene glycol bis(sulfosuccinimidylsuccinate) and 1.5% glutaraldehyde, respectively [Chatterjee 2013]
Subunits in Yersinia enterocolitica: upon addition of ATP, purified enzyme forms aggregates, probably hexamers [Blaylock 2006]; dodecamer (12 * 49500, recombinant His-tagged enzyme, SDS-PAGE. The enzyme exists in solution as higher order oligomer. The ATPase activity of oligomeric YsaN is several fold higher than the activity of the monomeric form) [Chatterjee 2013]
Molecular weight in Yersinia enterocolitica: 49500 Da (12 * 49500, recombinant His-tagged enzyme, SDS-PAGE. The enzyme exists in solution as higher order oligomer. The ATPase activity of oligomeric YsaN is several fold higher than the activity of the monomeric form) [Chatterjee 2013]; 603000 Da (recombinant His-tagged enzyme dodecamer, gel filtration) [Chatterjee 2013]
pH optimum in Yersinia enterocolitica: 8 (assay at) [Chatterjee 2013]
Temperature optimum in Yersinia enterocolitica: 30 °C (assay at) [Chatterjee 2013]
Cloning in Yersinia enterocolitica: gene yscP, expression of GST-fusion YscP in wild-type strain W22703 and strain EC2 DELTA(yscM1 yscM2) [Riordan 2008a]; gene ysaN, recombinant expression of N-terminally His-tagged wild-type and of His-tagged truncation mutant enzymes in Escherichia coli strain BL21(DE3), expression of untagged wild-type enzyme [Chatterjee 2013]
Purification in Yersinia enterocolitica: recombinant GST-tagged YscP by glutathione affinity chromatography, YscP-GST co-purifies with YscN, YscL, YscQ, and YscO [Riordan 2008a]; soluble part of recombinant N-terminally His-tagged wild-type enzyme from Escherichia coli strain BL21(DE3) by nickel affinity chromatography and gel filtration, recombinant His-tagged truncation mutant enzymes from Escherichia coli strain BL21(DE3) are unfolded, dialysed and refolded and purified by nickel affinity chromatography and gel filtration, recombinant untagged wild-type enzyme [Chatterjee 2013]
Renaturation in Yersinia enterocolitica: recombinant His-tagged truncation mutant enzymes from Escherichia coli strain BL21(DE3) are unfolded under denaturing conditions in 6 M guanidium-HCl, 25 mM Tris pH 8.0, 1 mM EDTA, 300 mM NaCl, followed by dialysis and refolding in 25 mM Tris, 50 mM NaCl [Chatterjee 2013]
Application in Yersinia enterocolitica: biotechnology (glutathione S-transferase-enzyme fusion protein functions analogously to native protein. Overexpression of regulatory protein YscL impairs secretion) [Blaylock 2006]
Natural substrates and products in Vibrio cholerae: ATP + H2O -> ADP + phosphate [Lu 2013]; ATP + H2O + cholera toxin[side 1] -> ADP + phosphate + cholera toxin[side 2] [Rule 2016a]
Metals and ions in Vibrio cholerae: Mg2+ (required) [Lu 2013]; Zn2+ (zinc is essential for activity and function of the enzyme) [Rule 2016a]
Activators (+) in Vibrio cholerae: cardiolipin (stimulates activity of full-length GspEEpsE when in complex with the cytoplasmic domain of GspLEpsL) [Lu 2013]; hexamerization enhances the ATPase activity of recombinant DN1GspEEpsE-linker-Hcp1 variants compared to monomeric DN1GspEEpsE by more than 20fold [Lu 2013]
Function in Vibrio cholerae: evolution (the T2SS secretion ATPase GspE belongs to the family of Type II/IV secretion ATPases) [Lu 2013]; metabolism (the type II secretion system (T2SS), a multiprotein machinery spanning two membranes in Gram-negative bacteria, incudes the critical multidomain GspEEpsE, and is responsible for the secretion of folded proteins from the periplasm across the outer membrane) [Lu 2013]
Localisation in Vibrio cholerae: cytoplasm [Rule 2016a]
Variants in Vibrio cholerae: four hexamers of Vibrio cholerae GspEEpsE are obtained when fused to Hcp1 as an assistant hexamer, shown with native mass spectrometry. The enzymatic activity of the GspEEpsE-Hcp1 fusions is about 20 times higher than that of a GspEEpsE monomer. Crystal structures of GspEEpsE-Hcp1 fusions with different linker lengths reveal regular and elongated hexamers of GspEEpsE with major differences in domain orientation within subunits, and in subunit assembly [Lu 2013]; C397S/C400S (inactive) [Rule 2016a]; C400S (the mutant is almost inactive) [Rule 2016a]; C430S (the mutant is almost inactive) [Rule 2016a]; C430S/C433S (the mutant is almost inactive) [Rule 2016a]
Subunits in Vibrio cholerae: x * 56000 [Lu 2013]; recombinant enzyme GspE-Hcp1 fusion proteins, i.e. DELTAN1GspEEpsE-KLASGHcp1, DELTAN1GspEEpsE-GSGSGS-Hcp1, DELTAN1GspEEpsE-KLASGAGHcp1, and DELTAN1GspEEpsE-KLASGAGH-Hcp1, show homogeneous hexamer formation, structure analysis, detailed overview. The hexamerization enhances the ATPase activity of these four DN1GspEEpsE-linker-Hcp1 variants compared to monomeric DN1GspEEpsE by more than 20fold. The metal binding domains are located on the periphery of both DN1GspEEpsE hexamers [Lu 2013]; x * 50000, SDS-PAGE [Rule 2016a]
Molecular weight in Vibrio cholerae: 56000 Da (x * 56000) [Lu 2013]
pH optimum in Vibrio cholerae: 8.5 (assay at) [Lu 2013]
Temperature optimum in Vibrio cholerae: 37 °C (assay at) [Lu 2013]
Crystal structure in Vibrio cholerae: recombinant enzyme GspE-Hcp1 fusion protein hexamers, sitting drop vapour diffusion method, mixing of 0.001 ml protein solution containing 20 mM Tris-HCl, pH 8.0, 500 mM NaCl, 5% v/v glycerol, 1 mM TCEP/HCl, 5 mM AMPPNP, and 5 mM MgCl2 with different precipitant solutions, containing for DN1GspEEpsE-GSGSGS-Hcp1 7% PEG 6000 and 0.1 M bicine, pH 9.0, for DN1GspEEpsE-KLASGAGH-Hcp1 16% PEG 300, 0.2 M ammonium sulfate, 0.1 M Bis Tris, pH 6.1, 5 mM ADP, 5 mM MgCl2, 5 mM AlCl3, and 15 mM NaF, for DELTAN1GspEEpsE-KLASGAG-Hcp1 7% PEG 3350, 0.12 M ammonium citrate pH 7.0, 5 mM ADP, and 5 mM MgCl2, and for DELTAN1GspEEpsE-KLASG-Hcp1 12.5% PEG 20000, 0.1 M bicine pH 9.0, and 2% v/v 1,4-dioxane, at 4°C, X-ray diffraction structure determination and analysis at 4.09-7.6 A resolution [Lu 2013]
Cloning in Vibrio cholerae: recombinant expression of the enzyme GspE as fusion proteins with Pseudomonas aeruginosa Hcp1, i.e. DELTAN1GspEEpsE-KLASGHcp1, DELTAN1GspEEpsE-GSGSGS-Hcp1, DELTAN1GspEEpsE-KLASGAGHcp1, and DELTAN1GspEEpsE-KLASGAGH-Hcp1 showing homogeneous hexamer formation, several variants of DN1GspEEpsE-Hcp1 fusions with different linker sequences are constructed [Lu 2013]; expressed in Escherichia coli BL21(DE3) cells [Rule 2016a]
Purification in Vibrio cholerae: Talon cobalt resin column chromatography and Superose 6 gel filtration [Rule 2016a]
Reaction and mechanism in Salmonella enterica subsp. enterica serovar Typhimurium: ATP + H2O + cellular protein[side 1] = ADP + phosphate + cellular protein[side 2] (model of domain construction and complex of subunits) [Gonzalez-Pedrajo 2002]; ATP + H2O + cellular protein[side 1] = ADP + phosphate + cellular protein[side 2] (isolation of intermediate export complex containing chaperone, substrate, FliI ATPase and regulator FliH, complex of chaperone and substrate is required for interaction with ATPase) [Thomas 2004]
Natural substrates and products in Salmonella enterica subsp. enterica serovar Typhimurium: ATP + H2O -> ADP + phosphate [Galan 1999]; ATP + H2O -> ADP + phosphate (type III protein-secretion system delivers bacterial proteins into host cells that mediate this bacterium´s ability to enter nonpathogenic cells) [Kubori 1998]; ATP + H2O -> ADP + phosphate (secreted proteins, their biochemical activity and interaction with host or other proteins, overview) [Hueck 1998]; ATP + H2O -> ADP + phosphate (the two type II secretion systems, SPI-1 and SPI-2 appear to play different roles during pathogenesis, with SPI-1 being required for initial penetration of the intestinal mucosa and SPI-2 necessary for subsequent systemic stages of infection) [Hueck 1998]; ATP + H2O => ADP + phosphate [Minamino 2008]; ATP + H2O -> ADP + phosphate (FliI, the ATPase involved in bacterial flagellar protein export, forms a complex with its regulator FliH in the cytoplasm and hexamerizes upon docking to the export gate composed of integral membrane proteins) [Okabe 2009]
Substrates and products in Salmonella enterica subsp. enterica serovar Typhimurium: ATP + H2O -> ADP + phosphate (type III secretion system delivers bacterial effector proteins into host cells that then modulates host cellular functions) [Galan 1999]; ATP + H2O -> ADP + phosphate [Scherer 2000, Okabe 2009]
Localisation in Salmonella enterica subsp. enterica serovar Typhimurium: outer membrane (the both SspB and SspC, components of the translocation apparatus, are inserted into the host epithelial cell plasma membrane 15 min after Salmonella typhimurium infection, this is required for subsequent translocation of bacterial effector molecules) [Scherer 2000]; membrane [Okabe 2009]
Variants in Salmonella enterica subsp. enterica serovar Typhimurium: deletion mutants of regulatory protein FliH, deletion of last five residues causes 5fold activation of ATPase activity, FliH N-terminus stabilizes complex with ATPase subunit, residues between 99 and 235 required for interaction with ATPase [Gonzalez-Pedrajo 2002]; generation of in-frame 10-residue deletion mutations within the 100 residues of the N-terminal domain. The oligomerization and FliH-binding ability are retained and the ATPase activity is maintained in most of the deletion variants, except for DELTA6 mutant and partially for DELTA1 mutant, DELTA4 mutant shows inhibited motility compared to the wild-type enzyme, mutant DELTA2 and DELTA4, as well as DELTA35-38 show 1.3, 5.7, and 2fold increased ATPase activity, overview [Okabe 2009]
Subunits in Salmonella enterica subsp. enterica serovar Typhimurium: several components of the type III secretion system are organized in a supramolecular structure termed needle complex. This structure is made of discrete structures including a base that spans both membranes and a needle-like projection that extends outwards from the bacterial surface. The type III secretion export apparatus is required for the assembly of the needle substructure but is dispensable for the assembly of the base. The length of the needle segment is determined by the type III secretion associated protein InvJ. InvG, PrgH, and PrgK constitute the base. PrgI is the main component of the needle of the type III secretion complex. The needle component may establish the specificity of type III secretion system in delivering proteins into either plant or animal cells [Kubori 1998]; model of domain construction and complex of subunits [Gonzalez-Pedrajo 2002]; homohexamer [Minamino 2008]; hexamer (FliI forms a complex with its regulator FliH in the cytoplasm and hexamerizes upon docking to the export gate composed of integral membrane proteins) [Okabe 2009]; structure analysis and comparison using crystal structure PDB code DPY [Okabe 2009]
Molecular weight in Salmonella enterica subsp. enterica serovar Typhimurium: length of proteins in amino acids [Hueck 1998]; 50000 Da (SDS-PAGE and immunoblotting) [Minamino 2008]
pH optimum in Salmonella enterica subsp. enterica serovar Typhimurium: 8 (assay at) [Okabe 2009]
Cloning in Salmonella enterica subsp. enterica serovar Typhimurium: expression of N-terminally His-tagged wild-type and deletion mutant Flil enzymes, and expression of the deletion mutants in Salmonella typhimurium strain SJW1103 [Okabe 2009]

Enzyme: EC 7.4.2.8: protein-secreting ATPase.
Protein in Legionella pneumophila: lspE (Q9AGM7) [Rossier 2001]; dotB (O52185) [Prevost 2018]
Names used in Legionella pneumophila: lspDE [Rossier 2001]; type II outer membrane secretin [Rossier 2001]; ATPase [Prevost 2018]; DotB [Prevost 2018]; DotB ATPase [Prevost 2018]; DotBL [Prevost 2018]; DotBL (subunit) [Prevost 2018]; DotBY (subunit) [Prevost 2018]; type IVb secretion system ATPase [Prevost 2018]; type IVb secretion system DotB ATPase [Prevost 2018]
Protein in Pseudomonas syringae: type III secretion system [Van Dijk 1999]; type III secretion system; pv. tomato [Galan 1999]; pv. tomato [Wei 2000]; studied in [Hueck 1998, Fu 2006]; sctN (Q8RK01) (pathovar phaseolica) [Pozidis 2003]; pv. tomato DC3000 [Petnicki-Ocwieja 2005, Lopez-Solanilla 2004]; type III secretion [Muller 2006]; pv. phaseolicola [Gazi 2008]
Names used in Pseudomonas syringae: Hrp type III protein secretion system [Van Dijk 1999]; HrcN [Pozidis 2003]; TTS ATPase [Pozidis 2003]; FliI [Gazi 2008]
Protein in Yersinia enterocolitica: type III secretion ATPase YscN [Blaylock 2006]; type III secretion ATPase [Sorg 2006]; wild-type strain W22703 and strain EC2 DELTA(yscM1 yscM2), gene yscP [Riordan 2008a]; ysaN (O30438) (gene ysaN) [Chatterjee 2013]
Names used in Yersinia enterocolitica: YscN [Blaylock 2006]; YscP [Riordan 2008a]; T3S ATPase [Chatterjee 2013]; Type Three Secretion ATPase [Chatterjee 2013]; YsaN ATPase [Chatterjee 2013]
Protein in Vibrio cholerae: epsE (P37093) [Lu 2013]; epsE (P37093) (serotype TRH7000) [Rule 2016a]
Names used in Vibrio cholerae: critical multidomain T2SS assembly ATPase [Lu 2013]; GspE [Lu 2013]; GspEEpsE [Lu 2013]; type II secretion ATPase [Lu 2013]; Eps [Rule 2016a]; T2S ATPase [Rule 2016a]
Protein in Salmonella enterica subsp. enterica serovar Typhimurium: type III secretion system [Galan 1999]; studied in [Kubori 1998, Scherer 2000, Thomas 2004, Minamino 2008, Okabe 2009]; type III secretion system; two type III secretion systems, which are encoded by two distinct gene clusters termed SPI-1 and SPI-2 [Hueck 1998]; regulatory protein FliH [Gonzalez-Pedrajo 2002]
Names used in Salmonella enterica subsp. enterica serovar Typhimurium: FliI [Gonzalez-Pedrajo 2002, Okabe 2009]; FliI ATPase (the flagellar export apparatus consists of FlhA, FlhB, FliO, FliP, FliQ, FliR, FliH, FliI, FliJ) [Minamino 2008]; protein-secreting ATPase [Minamino 2008]; FliI ATPase [Okabe 2009]

References:
[Van Dijk 1999] Van Dijk, K.; Fouts, D.E.; Rehm, A.H.; Hill, A.R.; Collmer, A.; Alfano, J.R. The Avr (effector) proteins HrmA (HopPsyA) and AvrPto are secreted in culture from Pseudomonas syringae pathovars via the Hrp (type III) protein secretion system in a temperature- and pH-sensitive manner (1999), J. Bacteriol., 181, 4790-4797.
[Galan 1999] Galan, J.E.; Collmer, A. Type III secretion machines: bacterial devices for protein delivery into host cells (1999), Science, 284, 1322-1328.
[Wei 2000] Wei, W.; Plovanich-Jones, A.; Deng, W.L.; Jin, Q.L.; Collmer, A.; Huang, H.C.; He, S.Y. The gene coding for the Hrp pilus structural protein is required for type III secretion of Hrp and Avr proteins in Pseudomonas syringae pv. tomato (2000), Proc. Natl. Acad. Sci. USA, 97, 2247-2252.
[Kubori 1998] Kubori, T.; Matsushima, Y.; Nakamura, D.; Uralil, J.; Lara-Tejero, M.; Sukhan, A.; Galan, J.E.; Aizawa, S.I. Supramolecular structure of the Salmonella typhimurium type III protein secretion system (1998), Science, 280, 602-605.
[Scherer 2000] Scherer, C.A.; Cooper, E.; Miller, S.I. The Salmonella type III secretion translocon protein SspC is inserted into the epithelial cell plasma membrane upon infection (2000), Mol. Microbiol., 37, 1133-1145.
[Hueck 1998] Hueck, C.J. Type III protein secretion system in bacterial pathogens of animals and plants (1998), Microbiol. Mol. Biol. Rev., 62, 379-433.
[Rossier 2001] Rossier, O.; Cianciotto, N.P. Type II protein secretion is a subset of the PilD-dependent processes that facilitate intracellular infection by Legionella pneumophila (2001), Infect. Immun., 69, 2092-2098.
[Pozidis 2003] Pozidis, C.; Chalkiadaki, A.; Gomez-Serrano, A.; Stahlberg, H.; Brown, I.; Tampakaki, A.P.; Lustig, A.; Sianidis, G.; Politou, A.S.; Engel, A.; Panopoulos, N.J.; Mansfield, J.; Pugsley, A.P.; Karamanou, S.; Economou, A. Type III protein translocase: HrcN is a peripheral ATPase that is activated by oligomerization (2003), J. Biol. Chem., 278, 25816-25824.
[Gonzalez-Pedrajo 2002] Gonzalez-Pedrajo, B.; Fraser, G.M.; Minamino, T.; Macnab, R.M. Molecular dissection of Salmonella FliH, a regulator of the ATPase Flil and the type III flagellar protein export pathway (2002), Mol. Microbiol., 45, 967-982.
[Thomas 2004] Thomas, J.; Stafford, G.P.; Hughes, C. Docking of cytosolic chaperone-substrate complexes at the membrane ATPase during flagellar type III protein export (2004), Proc. Natl. Acad. Sci. USA, 101, 3945-3950.
[Petnicki-Ocwieja 2005] Petnicki-Ocwieja, T.; van Dijk, K.; Alfano, J.R. The hrpK operon of Pseudomonas syringae pv. tomato DC3000 encodes two proteins secreted by the type III (Hrp) protein secretion system: HopB1 and HrpK, a putative type III translocator (2005), J. Bacteriol., 187, 649-663.
[Blaylock 2006] Blaylock, B.; Riordan, K.E.; Missiakas, D.M.; Schneewind, O. Characterization of the Yersinia enterocolitica type III secretion ATPase YscN and its regulator, YscL (2006), J. Bacteriol., 188, 3525-3534.
[Fu 2006] Fu, Z.Q.; Guo, M.; Alfano, J.R. Pseudomonas syringae HrpJ is a type III secreted protein that is required for plant pathogenesis, injection of effectors, and secretion of the HrpZ1 harpin (2006), J. Bacteriol., 188, 6060-6069.
[Lopez-Solanilla 2004] Lopez-Solanilla, E.; Bronstein, P.A.; Schneider, A.R.; Collmer, A. HopPtoN is a Pseudomonas syringae Hrp (type III secretion system) cysteine protease effector that suppresses pathogen-induced necrosis associated with both compatible and incompatible plant interactions (2004), Mol. Microbiol., 54, 353-365.
[Muller 2006] Muller, S.A.; Pozidis, C.; Stone, R.; Meesters, C.; Chami, M.; Engel, A.; Economou, A.; Stahlberg, H. Double hexameric ring assembly of the type III protein translocase ATPase HrcN (2006), Mol. Microbiol., 61, 119-125.
[Sorg 2006] Sorg, J.A.; Blaylock, B.; Schneewind, O. Secretion signal recognition by YscN, the Yersinia type III secretion ATPase (2006), Proc. Natl. Acad. Sci. USA, 103, 16490-16495.
[Minamino 2008] Minamino, T.; Namba, K. Distinct roles of the FliI ATPase and proton motive force in bacterial flagellar protein export (2008), Nature, 451, 485-488.
[Okabe 2009] Okabe, M.; Minamino, T.; Imada, K.; Namba, K.; Kihara, M. Role of the N-terminal domain of FliI ATPase in bacterial flagellar protein export (2009), FEBS Lett., 583, 743-748.
[Riordan 2008a] Riordan, K.E.; Sorg, J.A.; Berube, B.J.; Schneewind, O. Impassable YscP substrates and their impact on the Yersinia enterocolitica type III secretion pathway (2008), J. Bacteriol., 190, 6204-6216.
[Gazi 2008] Gazi, A.D.; Bastaki, M.; Charova, S.N.; Gkougkoulia, E.A.; Kapellios, E.A.; Panopoulos, N.J.; Kokkinidis, M. Evidence for a coiled-coil interaction mode of disordered proteins from bacterial type III secretion systems (2008), J. Biol. Chem., 283, 34062-34068.
[Chatterjee 2013] Chatterjee, R.; Halder, P.K.; Datta, S. Identification and molecular characterization of YsaL (Ye3555): a novel negative regulator of YsaN ATPase in type three secretion system of enteropathogenic bacteria Yersinia enterocolitica (2013), PLoS ONE, 8, e75028.
[Lu 2013] Lu, C.; Turley, S.; Marionni, S.T.; Park, Y.J.; Lee, K.K.; Patrick, M.; Shah, R.; Sandkvist, M.; Bush, M.F.; Hol, W.G. Hexamers of the type II secretion ATPase GspE from Vibrio cholerae with increased ATPase activity (2013), Structure, 21, 1707-1717.
[Rule 2016a] Rule, C.S.; Patrick, M.; Camberg, J.L.; Maricic, N.; Hol, W.G.; Sandkvist, M. Zinc coordination is essential for the function and activity of the type II secretion ATPase EpsE (2016), MicrobiologyOpen, 5, 870-882 .
[Prevost 2018] Prevost, M.S.; Waksman, G. X-ray crystal structures of the type IVb secretion system DotB ATPases (2018), Protein Sci., 27, 1464-1475 .